Relations of Homo sapiens LRRC75A in Comparative Toxicogenomics Database, through Pathway Commons
Pathway Commons computed the links between genes from records about chemicals. Many just mean that two genes share a chemical or a treatment in the cited papers.

LRRC75A has its expression controlled by TGFB1 [PMID 30165855].
LRRC75A is affected by 17beta-estradiol [PMID 30165855]; 4,4'-sulfonyldiphenol [PMID 31601247]; Arsenic [PMID 25304211]; N(alpha)-methyl-L-tryptophan [PMID 31054353]; aflatoxin B1 [PMID 27153756, 30157460]; all-trans-retinoic acid [PMID 23724009]; benzo[a]pyrene [PMID 27901495, 32234424]; cisplatin [PMID 27392435]; cyclosporin A [PMID 25562108]; lead(0) [PMID 28903495]; paracetamol [PMID 29067470]; sodium arsenite [PMID 34032870]; sunitinib [PMID 31533062]; valproic acid [PMID 23179753, 25979313, 27188386].